MNXR196048: R07885

Reaction: malonyl-CoA + Cyanidin-3-(6'-malonylglucoside) = Cyanidin 3-O-3'',6''-O-dimalonylglucoside + CoA
Mass and charge balanced.
Compounds:
- malonyl-CoA (MNXM1106093; chebi:57384), C24H33N7O19P3S, charge -5, SMILES CC(C)(COP(=O)([O-])OP(=O)([O-])OC[C@H]1O[C@@H](N2C=NC3=C2N=CN=C3N)[C@H](O)[C@@H]1OP(=O)([O-])[O-])[C@@H](O)C(=O)NCCC(=O)NCCSC(=O)CC(=O)[O-]
- Cyanidin-3-(6'-malonylglucoside) (MNXM1368833; seedM:cpd09274), C24H21O14, charge -1, SMILES O=C([O-])CC(=O)OC[C@H]1O[C@@H](OC2=C(C3=CC=C(O)C(O)=C3)OC3=CC(O)=CC(=O)C3=C2)[C@H](O)[C@@H](O)[C@@H]1O
- Cyanidin 3-O-3'',6''-O-dimalonylglucoside (MNXM1371792; seedM:cpd15005), C27H22O17, charge -2, SMILES O=C([O-])CC(=O)OC[C@H]1O[C@@H](OC2=C(C3=CC=C(O)C(O)=C3)OC3=CC(O)=CC(=O)C3=C2)[C@H](O)[C@@H](OC(=O)CC(=O)[O-])[C@@H]1O
- CoA (MNXM727276; chebi:57287), C21H32N7O16P3S, charge -4, SMILES CC(C)(COP(=O)([O-])OP(=O)([O-])OC[C@H]1O[C@@H](N2C=NC3=C2N=CN=C3N)[C@H](O)[C@@H]1OP(=O)([O-])[O-])[C@@H](O)C(=O)NCCC(=O)NCCS
EC numbers: 2.3.1.-

The same reaction in each source database:
- ModelSEED rxn07675 (R07885): Malonyl-CoA + Cyanidin-3-(6'-malonylglucoside) = CoA + Cyanidin 3-O-3'',6''-O-dimalonylglucoside
- ModelSEED rxn40797 (cyanidin 3-O-glucoside-3",6"-O-dimalomyltransferase): Malonyl-CoA + Cyanidin-3-(6'-malonylglucoside) = CoA + cyanidin 3-O-(3'',6''-O-dimalonyl-beta-glucopyranoside)
